Organism: Bos taurus
Type: enzyme
General function: Involved in urea transmembrane transporter activity

Associated metabolites
Urea; Water

Protein: Urea transporter (gene SLC14A1, UniProt Q5QF96, BMDBP02167)